SynGO synapse annotation of Grin1
GO-CAM causal activity model. Organism: Mus musculus.
Rationale: - Based on the known transmembrane topology of the protein, the "integral component of ... membrane" term was chosen.. Experimental description: "Briefly, ultrathin sections obtained from two control and two mutant mice at 2 months of age were..."
Gene products: Grin1

Annotated activities:
1. activity of Grin1 [electron microscopy, immunodetection assay: PMID 19726645]
   occurs in: postsynaptic density membrane (part of glutamatergic synapse (part of hippocampal formation)) [PMID 19726645]